1-O-(1Z-alkenyl)-2-acyl-sn-glycerol (cpd40849) in ModelSEED biochemistry

formula C6H8O4R2, charge 0; SMILES */C=C\OC[C@H](CO)OC(*)=O

Synonyms: 1-O-(Z)-alk-1-enyl-2-acyl-sn-glycerol

ChEBI 77296

Formed in:
- H2O + 1-O-(1Z-alkenyl)-2-acyl-sn-glycero-3-phosphate <=> Phosphate + 1-O-(1Z-alkenyl)-2-acyl-sn-glycerol (rxn50483)
- H2O + 1-O-(1Z-alkenyl)-2-acyl-sn-glycero-3-phosphoethanolamine <=> H+ + Phosphoethanolamine + 1-O-(1Z-alkenyl)-2-acyl-sn-glycerol (rxn50486)
Consumed in:
- CDPethanolamine + 1-O-(1Z-alkenyl)-2-acyl-sn-glycerol <=> CMP + H+ + 1-O-(1Z-alkenyl)-2-acyl-sn-glycero-3-phosphoethanolamine (rxn50484)
- CDPcholine + 1-O-(1Z-alkenyl)-2-acyl-sn-glycerol <=> CMP + H+ + 1-O-(1Z-alkenyl)-2-acyl-sn-glycero-3-phosphocholine (rxn50487)